Reaction: (E)-4-coumaroyl-CoA + cyanidin 3,5-di-O-beta-D-glucoside + H(+) = Cyanidin 3-O-beta-D-glucoside 5-O-(6-coumaroyl-beta-D-glucoside) + CoA
Mass and charge balanced.
Compounds:
- (E)-4-coumaroyl-CoA (MNXM1363816; chebi:85008), C30H38N7O18P3S, charge -4, SMILES CC(C)(COP(=O)([O-])OP(=O)([O-])OC[C@H]1O[C@@H](N2C=NC3=C2N=CN=C3N)[C@H](O)[C@@H]1OP(=O)([O-])[O-])[C@@H](O)C(=O)NCCC(=O)NCCSC(=O)/C=C/C1=CC=C(O)C=C1
- cyanidin 3,5-di-O-beta-D-glucoside (MNXM1371151; chebi:71511), C27H30O16, charge 0, SMILES [O-]C1=CC2=[O+]C(C3=CC(O)=C(O)C=C3)=C(O[C@@H]3O[C@H](CO)[C@@H](O)[C@H](O)[C@H]3O)C=C2C(O[C@@H]2O[C@H](CO)[C@@H](O)[C@H](O)[C@H]2O)=C1
- H(+) (MNXM1; mnx:PROTON), H, charge 1, SMILES [H+]
- Cyanidin 3-O-beta-D-glucoside 5-O-(6-coumaroyl-beta-D-glucoside) (MNXM1364618; chebi:80467), C36H37O18, charge 1, SMILES O=C(/C=C/C1=CC=C(O)C=C1)OC[C@H]1O[C@@H](OC2=C3C=C(O[C@@H]4O[C@H](CO)[C@@H](O)[C@H](O)[C@H]4O)C(C4=CC(O)=C(O)C=C4)=[O+]C3=CC(O)=C2)[C@H](O)[C@@H](O)[C@@H]1O
- CoA (MNXM727276; chebi:57287), C21H32N7O16P3S, charge -4, SMILES CC(C)(COP(=O)([O-])OP(=O)([O-])OC[C@H]1O[C@@H](N2C=NC3=C2N=CN=C3N)[C@H](O)[C@@H]1OP(=O)([O-])[O-])[C@@H](O)C(=O)NCCC(=O)NCCS

The same reaction in each source database:
- KEGG: Cyanidin 3,5-O-diglucoside + p-Coumaroyl-CoA <=> Cyanidin 3-O-beta-D-glucoside 5-O-(6-coumaroyl-beta-D-glucoside) + CoA

Names: hydroxycinnamoyl-CoA:anthocyanidin 3,5-diglucoside 5-O-glucoside-6'''-O-hydroxycinnamoyltransferase; anthocyanin 5-(6'''-hydroxycinnamoyltransferase)
EC numbers: 2.3.1.153 (anthocyanin 5-(6'''-hydroxycinnamoyltransferase))
Source identifiers: KEGG R07882
MetaNetX MNXR196041
